Organism: Lacticaseibacillus casei (strain BL23) (Lactobacillus casei)

Sub-pathway: CoA from (R)-pantothenate
Step 1 of 5: Pantothenate kinase, gene coaA (LCABL_21550), UniProt B3W953, EC 2.7.1.33
  (R)-pantothenate + ATP = (R)-4'-phosphopantothenate + ADP + H(+) [RHEA:16373]
  Location: Cytoplasm
  Evidence for the pathway: by sequence model
Step 4 of 5: Phosphopantetheine adenylyltransferase, gene coaD (LCABL_15480), UniProt B3WE28, EC 2.7.7.3
  (R)-4'-phosphopantetheine + ATP + H(+) = 3'-dephospho-CoA + diphosphate [RHEA:19801]
  Cofactors: Mg(2+)
  Location: Cytoplasm
  Function: Reversibly transfers an adenylyl group from ATP to 4'-phosphopantetheine, yielding dephospho-CoA (dPCoA) and pyrophosphate.
  Evidence for the pathway: by sequence model

Pathway: coenzyme A biosynthesis (cofactor biosynthesis) in Lacticaseibacillus casei (strain BL23) (Lactobacillus casei).
